MNXR144884: dihydoorotic acid dehydrogenase (quinone8)

Reaction: ubiquinol-8 (MNXM191) + orotate (MNXM235) = (S)-dihydroorotate (MNXM252) + ubiquinone-2 (MNXM723089)
Not balanced or not checked.

The same reaction in each source database:
- ModelSEED rxn13824 (dihydoorotic acid dehydrogenase (quinone8); DHORD2): S-Dihydroorotate + Q = Orotate + Ubiquinol-8
